Type: small molecule
Organism: Homo sapiens

Targets:
1. [this small molecule] up-regulates the quantity of L-glutamate(1-) (small molecule) as its precursor. PMID 6698284
2. [this small molecule] up-regulates the quantity of guanosine 5'-monophosphate (small molecule) as its precursor. PMID 6698284

Regulator: 5'-xanthylic acid
Identifier: CHEBI:15652